# Psorospermin
KEGG compound C10090

Properties:
Formula: C19H16O6
Exact mass: 340.0947
Mol weight: 340.33

Classification:
Lipids > PK  Polyketides > PK13 Aromatic polyketides > PK1306 Dibenzofurans, griseofulvins, dibenzopyrans and xanthones
Phytochemical compounds > Polyketides > Pyrones > Xanthenes

Cross-references:
CAS: 74045-97-9
PubChem: 12276
ChEBI: 8617
KNApSAcK: C00002972
NIKKAJI: J128.582C
